Organism: Homo sapiens

Regulation collected from pathway and interaction resources:
Binding partners, no direction known: BEND7 [HPRD, IntAct, SPIKE; PMID 16189514, 19060904, 16713569]; CCDC102B [HuRI, IntAct; PMID 25416956, 32296183]; CCDC85B [HPRD, SPIKE; PMID 16189514]; CDKN2C [HINT, IntAct; PMID 25910212, 25416956]; COIL [HPRD, SPIKE; PMID 16713569]; COPS2 [HPRD, Lit-BM-17, SPIKE; PMID 12522100, 16713569]; CUTC [HPRD, SPIKE; PMID 16189514, 16713569]; DCTD [HPRD, SPIKE; PMID 16189514, 16713569]; DCTPP1 [HPRD, SPIKE; PMID 16189514]; DHPS [HPRD, IntAct, SPIKE; PMID 16189514, 19060904, 16713569]; DMC1 [HINT, HuRI, IntAct; PMID 25910212, 25416956, 32296183]; DMRTB1 [HPRD, SPIKE; PMID 16189514, 16713569]; ENOX1 [HPRD, SPIKE; PMID 16189514]; GNMT [HPRD, SPIKE; PMID 16189514, 16713569]; KCTD17 [HPRD, SPIKE; PMID 16189514, 16713569]; KRT15 [HPRD, SPIKE; PMID 16189514, 16713569]; MAGEA11 [HPRD, SPIKE; PMID 16189514, 16713569]; MAPRE2 [HPRD, SPIKE; PMID 16189514, 16713569]; NATD1 [HuRI, IntAct; PMID 25416956, 32296183]; [this gene product] [HINT, HPRD, IntAct; PMID 12951069, 36949045, 16189514, 25416956, 31515488]; NOL3 [HPRD, SPIKE; PMID 16189514, 16713569]; NUDT14 [HuRI, IntAct; PMID 25416956, 32296183]; NUDT21 [HPRD, SPIKE; PMID 16189514, 17145710]; PCBD1 [HPRD, SPIKE; PMID 16189514, 16713569]; PRTFDC1 [HPRD, SPIKE; PMID 16189514, 16713569]; RABAC1 [HPRD, IntAct, SPIKE; PMID 16189514, 19060904, 16713569]; RPIA [HPRD, SPIKE; PMID 16189514, 16713569]; S100A1 [HPRD, SPIKE; PMID 16189514, 16713569]; SAT1 [HuRI, IntAct, SPIKE; PMID 19060904, 32296183]; SNF8 [HPRD, SPIKE; PMID 16189514, 17145710]
Binding partners, no direction known: TIFA [HPRD, SPIKE; PMID 16189514]; TRAF2 [HPRD, SPIKE; PMID 16189514, 16713569]; TRIM21 [HPRD, SPIKE; PMID 16189514, 16713569]; TRIM27 [HuRI, IntAct; PMID 21516116, 31515488, 32296183]; TRIP13 [HPRD, IntAct, SPIKE; PMID 16189514, 19060904, 16713569]; TSC22D4 [HPRD, SPIKE; PMID 16189514, 16713569]; VIM [HPRD, SPIKE; PMID 16189514, 16713569]; YWHAQ [HPRD, SPIKE; PMID 15163635, 16713569]; ZBED1 [HPRD, SPIKE; PMID 16189514, 16713569]

Intercellular roles and location: intracellular

Target: NIF3L1
Identifier: Q9GZT8
Protein name: NIF3-like protein 1